Organism: Homo sapiens
Source: CollecTRI2
Regulator class: candidate transcription cofactor
Content: signed links from curated resources and from text mining of abstracts (ExTRI2); counts in brackets are statements of an increase or a decrease

Activated targets (2):
- SNAI1 (snail family transcriptional repressor 1): ExTRI2; PMID 33311989
- ZEB1 (zinc finger E-box binding homeobox 1): ExTRI2; PMID 33311989

Repressed targets (4):
- BST2 (bone marrow stromal cell antigen 2): ExTRI2; PMID 30655550
- MMP2 (matrix metallopeptidase 2): ExTRI2 (0 up, 2 down); PMID 33028834
- NANOG (Nanog homeobox): ExTRI2; PMID 28839133
- SOX2 (SRY-box transcription factor 2): ExTRI2; PMID 28839133

Regulator: CBX6 (chromobox 6)
